Regulon: HexR regulon
Species: Photobacterium profundum SS9
Database: RegPrecise 3
Biological process: Central carbohydrate metabolism
Effector: 2-keto-3-deoxy-6-phosphogluconate
Regulator family: RpiR
Regulator locus tag: PBPRA2430
Regulog: HexR - Vibrionales
Regulator type: Transcription factor
Regulation mode: repressor (activator)
Size: 26 genes in 20 operons
Method: comparative genomics reconstruction; positions are relative to the first gene's start codon

Regulated operons:
- hexR. Sites: TGAAATTAAACTACA at -225 (score 5.1); AGTAGTATAATTTCA at -80 (score 4.4). Genes: hexR (PBPRA2430): Central carbohydrate metabolism transcription regulator HexR, RpiR family.
- lctP. Site: TGTAATATAACACCA at -437 (score 4.1). Genes: lctP (PBPRA2223): L-lactate permease.
- dld. Site: CGTTATTTAATTACA at -389 (score 4.8). Genes: dld (PBPRA2224): D-Lactate dehydrogenase (EC 1.1.2.5).
- ppc. Sites: CGAAATAAAGTTTCA at -163 (score 4); TGTAACAAAATTACG at -28 (score 4.9). Genes: ppc (PBPRA0265): Phosphoenolpyruvate carboxylase (EC 4.1.1.31).
- gpmM. Site: TGTAGTAAAATTACA at -93 (score 5.4). Genes: gpmM (PBPRA0224): 2,3-bisphosphoglycerate-independent phosphoglycerate mutase (EC 5.4.2.1).
- nirB-nirD. Site: TGTAATTTAGTTACA at -174 (score 5.2). Genes: nirB (PBPRA1428): Nitrite reductase [NAD(P)H] large subunit (EC 1.7.1.4); nirD (PBPRA1427): Nitrite reductase [NAD(P)H] small subunit (EC 1.7.1.4).
- aceB-aceA. Site: GGTAATTAAATTACG at -303 (score 5.2). Genes: aceB (PBPRA0737): Malate synthase (EC 2.3.3.9); aceA (PBPRA0738): Isocitrate lyase (EC 4.1.3.1).
- pepD. Sites: CGTAACTTAATTACA at -713 (score 5); TGAAAGTTTATTACA at -639 (score 4.5). Genes: pepD (PBPRA0833): Aminoacyl-histidine dipeptidase (Peptidase D) (EC 3.4.13.3).
- gltB-gltD. Site: TGTAGGATAGTTACA at -295 (score 4.3). Genes: gltB (PBPRA0542): Glutamate synthase [NADPH] large chain (EC 1.4.1.13); gltD (PBPRA0541): Glutamate synthase [NADPH] small chain (EC 1.4.1.13).
- eda. Site: TGTAATTTTATTTCA at -137 (score 5.1). Genes: eda (PBPRB1262): 2-keto-3-deoxy-D-arabino-heptulosonate-7-phosphate synthase I alpha (EC 2.5.1.54) # AroA I alpha.
- pykA. Site: TGTAGTAATATTTCA at -75 (score 4.8). Genes: pykA (PBPRA2431): Pyruvate kinase (EC 2.7.1.40).
- lctP. Site: CGTAATTTTACGACA at -428 (score 4.6). Genes: lctP (PBPRA2357): L-lactate permease.
- gapA. Site: TGTAATTTTACCACC at -55 (score 4.5). Genes: gapA (PBPRA2602): NAD-dependent glyceraldehyde-3-phosphate dehydrogenase (EC 1.2.1.12).
- glgC-glgA. Sites: TGAAATGAAATTACA at -146 (score 4.6); TGTAATTATACATCA at -99 (score 4.3). Genes: glgC (PBPRB0405): Glucose-1-phosphate adenylyltransferase (EC 2.7.7.27); glgA (PBPRB0406): Glycogen synthase, ADP-glucose transglucosylase (EC 2.4.1.21).
- mtlA-mtlD-mtlR. Site: TGTAATTCACTTACA at -210 (score 4.6). Genes: mtlA (PBPRB0363): PTS system, mannitol-specific IIC component (EC 2.7.1.69) / PTS system, mannitol-specific IIB component (EC 2.7.1.69) / PTS system, mannitol-specific IIA component (EC 2.7.1.69); mtlD (PBPRB0362): Mannitol-1-phosphate 5-dehydrogenase (EC 1.1.1.17); mtlR (PBPRB0361): Mannitol operon repressor.
- pgi. Site: AGTTGTAAAATTACA at -135 (score 4.2). Genes: pgi (PBPRA3328): Glucose-6-phosphate isomerase (EC 5.3.1.9).
- glgX. Site: CGTAATAAAAATACG at -336 (score 4.7). Genes: glgX (PBPRB0412): Glycogen debranching enzyme (EC 3.2.1.-).
- ptsG. Sites: TGAAATTTTATTACA at -298 (score 5.1); TGAAATTAAATTTCA at -176 (score 4.8). Genes: ptsG (PBPRA1203): PTS system, glucose-specific IIB component (EC 2.7.1.69) / PTS system, glucose-specific IIC component (EC 2.7.1.69).
- grcA. Site: TGTAATTTTACTACA at -234 (score 5.4). Genes: grcA (PBPRA0556): Autonomous glycyl radical cofactor.
- tpiA. Site: TTTAGTTAATTTACA at -18 (score 4.5). Genes: tpiA (PBPRA0235): Triosephosphate isomerase (EC 5.3.1.1).
